Possible Homo sapiens genes, matched automatically to the figure's text: CAT, TRPC6, ORAI1, STIM1, STIM2

Caption: Interplay between mitochondrial dysfunction, oxidative stress, and Ca2+ dysregulation in hyperglycemia-induced platelet hyperreactivity. Chronic hyperglycemia induces excessive metabolic flux through platelet mitochondria, leading to ETC, overload, elevated mtROS generation, dysregulated ATP production, loss of ΔΨm leading to sustained mPTP-VDAC mediated release of mtROS and Ca2+. This released mtROS amplifies oxidative stress through NOX2 activation, impairs antioxidant defenses, further enhancing redox-sensitive signaling pathways, while mitigating the inhibitory NO-sGC-cGMP pathways. Oxidative modifications of Ca2+-handling proteins promote increased Ca2+ influx (via ORAI1/TRPC6), elevated PLC activity induces IP3 receptor-mediated Ca2+ release, reduced SERCA-dependent reuptake, and diminished PMCA-mediated efflux, resulting in sustained cytosolic Ca2+ elevation. Elevated cytosolic Ca2+ further increases mitochondrial Ca2+ uptake, exacerbating mitochondrial dysfunction and ROS production. These three interconnected processes form a self-reinforcing pathological cycle that lowers the activation threshold of platelets, promotes granule secretion and integrin activation, and sustains a procoagulant phenotype in hyperglycemic conditions
Paper: Platelet mitochondria dysfunction in diabetes mellitus: mechanisms and therapeutic implications. Srikanth Yadava, et al. Front Pharmacol. 2026 Mar 27;17(NA). PMC13066221, F4
Pathway figure: Interplay between mitochondrial dysfunction, oxidative stress, and Ca2+ dysregulation in hyperglycemia-induced platelet hyperreactivity
